Expression Profiling Reveals Differential Gene Induction Underlying Specific and Non-Specific Memory for Pheromones in Mice
Expression Profiling Reveals Differential Gene Induction Underlying Specific and Non-Specific Memory for Pheromones in Mice. Sudarshan C. Upadhya, et al. Neurochem Int. ;59(6):787-803. PMC3206202, F10

Differential participation of GABA receptor signaling molecules in BIPM and MIPM.Canonical pathway diagram representing GABA receptor signaling pathways matched to the bicuculline induced network eligible genes (A) and mating induced network eligible genes (B). GABA receptor A (GABAR-A) and ubiquitin (Ub) show significant association with this pathway in the BIPM dataset. Glutamic decarboxylase (GAD), ubiquitin (Ub) and dynamin 1 (DNM1) show significant association with this pathway in MIPM dataset. Red color nodes represent genes that appear in the bicuculline or mating dataset. The intensity of red node color indicates the degree of expression. Nodes are displayed using various shapes that represent the functional class of the genes or gene product (diamond=enzymes, ovals=transcription factors, triangle=kinases, circles=others). A solid line indicates a direct interaction while a dashed line indicates an indirect interaction. A line without an arrowhead indicates binding.

Text mining of the figure suggests these Homo sapiens genes: GAL, GAA, ELL
